Organism: Streptococcus pyogenes serotype M4 (strain MGAS10750)

Sub-pathway: malonyl-CoA from acetyl-CoA
Step 1 of 1: Acetyl-coenzyme A carboxylase carboxyl transferase subunit alpha, gene accA (MGAS10750_Spy1543), UniProt Q1J593, EC 2.1.3.15
  N(6)-carboxybiotinyl-L-lysyl-[protein] + acetyl-CoA = N(6)-biotinyl-L-lysyl-[protein] + malonyl-CoA [RHEA:54728]
  Location: Cytoplasm
  Evidence for the pathway: by sequence model
Step 1 of 1: Acetyl-coenzyme A carboxylase carboxyl transferase subunit beta, gene accD (MGAS10750_Spy1544), UniProt Q1J592, EC 2.1.3.15
  N(6)-carboxybiotinyl-L-lysyl-[protein] + acetyl-CoA = N(6)-biotinyl-L-lysyl-[protein] + malonyl-CoA [RHEA:54728]
  Cofactors: Zn(2+)
  Location: Cytoplasm
  Function: Component of the acetyl coenzyme A carboxylase (ACC) complex. Biotin carboxylase (BC) catalyzes the carboxylation of biotin on its carrier protein (BCCP) and then the CO(2) group is transferred by the transcarboxylase to acetyl-CoA to form malonyl-CoA.
  Evidence for the pathway: by sequence model

Pathway: malonyl-CoA biosynthesis (lipid metabolism) in Streptococcus pyogenes serotype M4 (strain MGAS10750).
